Protoporphyrinogen oxidase (HEM14, YER014W, UniProt P40012); also called PPO

Organism: Saccharomyces cerevisiae S288C
EC: 1.3.3.4
Location: Mitochondrion inner membrane.
General function: Involved in oxygen-dependent protoporphyrinogen oxidase activity
Specific function: Catalyzes the 6-electron oxidation of protoporphyrinogen-IX to form protoporphyrin-IX

Pathways:
Porphyrin Metabolism (PW002462); Porphyrin and chlorophyll metabolism (ec00860)

Reactions:
Protoporphyrinogen IX + oxygen => Protoporphyrin IX + Hydrogen peroxide
oxygen + Protoporphyrinogen IX => water + Protoporphyrin IX

Metabolites:
Protoporphyrin IX; Protoporphyrinogen IX; Hydrogen peroxide; water; oxygen

Gene Ontology:
Function: oxidoreductase activity, acting on the CH-CH group of donors, oxygen as acceptor; oxidoreductase activity, acting on the CH-CH group of donors; oxygen-dependent protoporphyrinogen oxidase activity; catalytic activity; oxidoreductase activity
Process: metabolic process; nitrogen compound metabolic process; oxidation reduction; tetrapyrrole metabolic process; porphyrin metabolic process; porphyrin biosynthetic process

References:
PMID 8621563, PMID 9169868, PMID 7798202, PMID 14562106